Curated chemical-gene interactions, Comparative Toxicogenomics Database
Organism: Colossoma macropomum

The compound results in decreased activity of protein:
- ACHE (PMID 17665685)

Compound: Dichlorvos (MeSH D004006)
